MNXR129355: glycerol 2-dehydrogenase (NADP(+))

Reaction: glyoxal (MNXM11726) + H(+) (MNXM1) + NADPH (MNXM738702) = NADP(+) (MNXM5) + glycolaldehyde (MNXM734590)
Mass and charge balanced.
Compounds:
- glyoxal (MNXM11726; chebi:34779), C2H2O2, charge 0, SMILES O=CC=O
- H(+) (MNXM1; mnx:PROTON), H, charge 1, SMILES [H+]
- NADPH (MNXM738702; chebi:57783), C21H26N7O17P3, charge -4, SMILES NC(=O)C1=CN([C@@H]2O[C@H](COP(=O)([O-])OP(=O)([O-])OC[C@H]3O[C@@H](N4C=NC5=C4N=CN=C5N)[C@H](OP(=O)([O-])[O-])[C@@H]3O)[C@@H](O)[C@H]2O)C=CC1
- NADP(+) (MNXM5; chebi:58349), C21H25N7O17P3, charge -3, SMILES NC(=O)C1=CC=C[N+]([C@@H]2O[C@H](COP(=O)([O-])OP(=O)([O-])OC[C@H]3O[C@@H](N4C=NC5=C4N=CN=C5N)[C@H](OP(=O)([O-])[O-])[C@@H]3O)[C@@H](O)[C@H]2O)=C1
- glycolaldehyde (MNXM734590; chebi:17071), C2H4O2, charge 0, SMILES O=CCO
EC numbers: 1.1.1; 1.1.1.156 (glycerol 2-dehydrogenase (NADP(+))); 1.1.1.21 (aldose reductase); 1.1.1.283 (methylglyoxal reductase (NADPH)); 1.1.1.72 (glycerol dehydrogenase (NADP(+)))

The same reaction in each source database:
- SABIO-RK 10009: H+ + NADPH + Glyoxal = NADP+ + Glycolaldehyde
